N(7)-methylguanine-tRNA biosynthesis in Cryptococcus deneoformans (strain JEC21 / ATCC MYA-565) (Cryptococcus neoformans var. neoformans serotype D)

Class: tRNA modification

Member: tRNA (guanine-N(7)-)-methyltransferase, gene TRM8 (CNB00250), UniProt P0CS80, EC 2.1.1.33
  guanosine(46) in tRNA + S-adenosyl-L-methionine = N(7)-methylguanosine(46) in tRNA + S-adenosyl-L-homocysteine [RHEA:42708]
  Location: Nucleus
  Function: Catalyzes the formation of N(7)-methylguanine at position 46 (m7G46) in tRNA.
  Evidence for the pathway: by sequence model
Member: tRNA (guanine-N(7)-)-methyltransferase non-catalytic subunit TRM82, gene TRM82 (CNG02370), UniProt P0CS52
  Location: Nucleus
  Function: Required for the formation of N(7)-methylguanine at position 46 (m7G46) in tRNA. In the complex, it is required to stabilize and induce conformational changes of the catalytic subunit.
  Evidence for the pathway: by sequence model
